ywbF->ywbE operon
Bacillus subtilis 168, SubtiWiki

Genes in order:
1. ywbF (BSU_38340): unknown
2. ywbE (BSU_38350): unknown

Repressed by: abrB
